Reaction class: C1z-C1z:C5x+*-*+O7x:C1a+C1x+C1z-C1a+C1x+C1z; C5x-C7x:C1z+*-*+O7x:C1x+O5x-C1x+O6a
KEGG reaction class RC01079 (atom-type changes at the reaction centre, the different atoms and the matched atoms)

Substrate-product pairs
  5-Oxo-1,2-campholide / (+)-Bornane-2,5-dione
  (-)-Bornane-2,5-dione / (-)-5-Oxo-1,2-campholide

Reactions
  (+)-Bornane-2,5-dione + Reduced FMN + Oxygen <=> 5-Oxo-1,2-campholide + FMN + H2O (R04102)
  (-)-Bornane-2,5-dione + Reduced FMN + Oxygen <=> (-)-5-Oxo-1,2-campholide + FMN + H2O (R12149)

Pathways
  Pinene, camphor and geraniol degradation (rn00907)
  Microbial metabolism in diverse environments (rn01120)

Orthologs
  2,5-diketocamphane 1,2-monooxygenase [EC:1.14.14.108] (K21731)
  3,6-diketocamphane 1,6-monooxygenase [EC:1.14.14.155] (K23020)
